Organism: Homo sapiens
Type: enzyme
EC: 2.3.2.27
Location: Cytoplasm
General function: Involved in hormone activity
Specific function: E3 ubiquitin-protein ligase that mediates monoubiquitination of TSG101 at multiple sites, leading to inactivate the ability of TSG101 to sort endocytic (EGF receptors) and exocytic (HIV-1 viral proteins) cargos
Domains: SAM_2 (PF07647), LRR_1 (PF00560)

Associated metabolites:
Adenosine monophosphate; Pyrophosphate; Adenosine triphosphate; Phosphate

Gene Ontology:
Component: extracellular region
Function: hormone activity; ion binding; receptor binding; transition metal ion binding; binding; metal ion binding; zinc ion binding; protein binding; cation binding

References:
PMID 14702039, PMID 15489334, PMID 18669648, PMID 15164053, PMID 12975309, PMID 17556548, PMID 15256501

Protein: E3 ubiquitin-protein ligase LRSAM1 (gene LRSAM1, UniProt Q6UWE0, HMDBP09325, locus 9q33.3); also called Leucine-rich repeat and sterile alpha motif-containing protein 1, Tsg101-associated ligase, hTAL